Candidate Homo sapiens genes, from OCR of the figure and alias matching: APOE, LRP8, HHIP, F11R, CTNNA1, CYP20A1, ATF3, FLT1, TLR2, GNB1, AGT, SPHK1, TFRC, PIK3CG, AMFR, GAB1, FKBP1A, TGFBR1, ERBB2, LEPR, BMP7, EVX1

Caption: Using gene-association files from the Kyoto Encyclopedia of Genes and Genomes Consortium, genes significantly regulated by urothelial carcinoma are depicted in a functional map annotator pathway profiler created by Pathway Studio. Upregulated genes are depicted in red, downregulated genes are depicted in green. Reproduced with permission from [].
Paper: Urine-based assays for the detection of bladder cancer. Patrick Villicana, et al. Biomark Med. ;3(3):265-265. PMC2819730, Figure 1
Pathway figure: Urine-based assays for the detection of bladder cancer
